Caption: Biological Expression Language framework network of biological molecules that are causally linked to the T2DM molecular phenotype. Node color indicates molecule type and/or molecular process. Red links indicate molecular interactions, while gray links indicate process-molecule causal relationships. The network was constructed by extracting all nodes in the BEL knowledgebase containing the terms “insulin secretion,” “insulin receptor signaling,” “glucose transport,” “glucose import,” or “glucose homeostasis,” and extending to the first degree neighbors of these seed nodes. The result is a network containing both molecular nodes (e.g., PRKCZ) and biological process nodes (e.g., liver glucose import), as well as the causal relationships between them. Some molecular nodes in the network additionally contain a dynamic property, indicated in the node color. For instance, cell secretion (as indicated in red) of “CHEBI: Insulin” increases “GO: glucose transport.” Similarly, transcriptional activity (purple) of “HGNC: PPARG” increases “GO: Insulin receptor signaling pathway.” Abbreviations in the network nodes are as follows: CHEBI, Chemicals of Biological Interest names (); EGID, Entrez Gene IDs (); GO, Gene Ontology names (); HGNC, Human Genome Nomenclature Committee (); MESHD, Medical Subject Heading Disease names (); MESHCL, Medical Subject Heading Cellular Structure (); MGI, Mouse Genome Information gene symbols (); NCH, Human Molecular Complex names (); PFH, Human Protein Family names (); PFM, Mouse Protein Family names (); RGD, Rat Genome Database gene symbols (); SPAC, SwissProt accession numbers ().
Paper: Perspective: a systems approach to diabetes research. Martin Kussmann, et al. Front Genet. 2013;4:205. PMC3807566, F2
Pathway figure: Biological Expression Language framework network of biological molecules that are causally linked to the T2DM molecular phenotype
